Mechanisms of Selected circRNAs in CAD(A) circNfix leads to the degradation of Beta-catenin and inhibits cell proliferation through combining with miR-214
Regulatory Roles of Circular RNAs in Coronary Artery Disease. Shuchen Zhang, et al. Mol Ther Nucleic Acids. 2020 Sep 4;21:172-179. PMC7321795, F3

Schematic Representation of Mechanisms of Selected circRNAs in CAD(A) circNfix leads to the degradation of β-catenin and inhibits cell proliferation through combining with miR-214. Formation of the circNfix/Ybx1/Nedd4l complex promotes Ybx1 degradation through the ubiquitination-proteasome pathway. (B) The combination of ACR and Dnmt3B blocks Dnmt3B-dependent methylation of Pink1, resulting in enhanced phosphorylation of FAM65B and reduced autophagy. (C) By acting as a miR-652-3p sponge, MFACR increases mitochondrial fission and cardiomyocyte apoptosis by elevating expression of MTP18, which is a downstream target of miR-652-3p.

Automatic matches of the figure's words to Homo sapiens gene names (unchecked): CTNNB1, GSK3B, MEIS1, NFIX, YBX1, CCNA2, CCNB1, PINK1, DNMT3B, ACR
